LAG1 (Ceramide synthase LAG1, P38703), Saccharomyces cerevisiae S288c

Lipid metabolism enzyme curated in SwissLipids (SLP:000000276). Curated reactions: 5.

1. tetracosanoyl-CoA + octadecasphinganine => H+ + N-(tetracosanoyl)-sphinganine + CoA (RHEA:33592)
2. hexacosanoyl-CoA + octadecasphinganine => H+ + N-(hexacosanoyl)-sphinganine + CoA (RHEA:33352)
3. eicosanoyl-CoA + octadecasphinganine => CoA + N-(eicosanoyl)-sphinganine + H+ (RHEA:36556)
4. octadecasphinganine + Fatty acyl-CoA => CoA + H+ + Ceramide (d18:0) (RHEA:34736)
5. 4-hydroxysphinganine + Fatty acyl-CoA => Ceramide (t18:0) + H+ + CoA (RHEA:35652)